EC 4.2.1.24: porphobilinogen synthase (BRENDA) (part 3 of 4)
Reaction: 2 5-aminolevulinate = porphobilinogen + 2 H2O

Frere, F.; Nentwich, M.; Gacond, S.; Heinz, D.W.; Neier, R.; Frankenberg-Dinkel, N. Probing the active site of Pseudomonas aeruginosa porphobilinogen synthase using newly developed inhibitors (2006), Biochemistry, 45, 8243-8253.
Organisms: Pseudomonas aeruginosa
Protein: hemB (Q59643)
Natural substrates and products: 5-aminolevulinate + 5-aminolevulinate -> porphobilinogen + 2 H2O (porphobilinogen synthase catalyzes the first committed step of the tetrapyrrole biosynthesis pathway)
Substrates and products: 5-aminolevulinate + 5-aminolevulinate -> porphobilinogen + 2 H2O (enzymatic mechanism starts with formation of a C-C bond, linking C3 of the A-side 5-aminolevulinic acid to C4 of the P-side 5-aminolevulinic acid through an aldole addition)
Metals and ions: Mg2+ (enzyme contains Mg2+ in the active site)
Inhibitors (-): 5,5'-iminobis(4-oxopentanoic acid); 5,5'-oxybis(4-oxopentanoic acid); 5,5'-sulfinylbis(4-oxopentanoic acid); 5,5'-sulfonylbis(4-oxopentanoic acid); 5,5'-thiobis(4-oxopentanoic acid); 5-hydroxylevulinic acid
Ki: 0.313 mM for 5,5'-iminobis(4-oxopentanoic acid) (37°C, pH 8.5); 0.342 mM for 5,5'-sulfonylbis(4-oxopentanoic acid) (37°C, pH 8.5); 0.963 mM for 5,5'-oxybis(4-oxopentanoic acid) (37°C, pH 8.5); 4.05 mM for 5-hydroxylevulinic acid (37°C, pH 8.5); 9.94 mM for 5,5'-sulfinylbis(4-oxopentanoic acid) (37°C, pH 8.5); 38.4 mM for 5,5'-thiobis(4-oxopentanoic acid) (37°C, pH 8.5)
Crystal structure: hanging drop vapor-diffusion method. Crystal structures of the active site of Pseudomonas aeruginosa PBGS with the various inhibitors 5-hydroxylevulinic acid, 5,5'-oxybis(4-oxopentanoic acid), 5,5'-iminobis(4-oxopentanoic acid), 5,5'-thiobis(4-oxopentanoic acid), 5,5'-sulfinylbis(4-oxopentanoic acid) or 5,5'-sulfonylbis(4-oxopentanoic acid)
Names used: PaPBGS

da Silva, A.C.; Rocha, J.B.; Morsch, A.L.; Zanin, R.F.; Kaizer, R.; Maldonado, P.A.; Arantes, L.C.; Silva, L.A.; Morsch, V.M.; Schetinger, M.R. Oxidative stress and delta-ALA-D activity in chronic renal failure patients (2007), Biomed. Pharmacother., 61, 180-185.
Organisms: Homo sapiens
Substrates and products: 5-aminolevulinate + 5-aminolevulinate -> porphobilinogen + 2 H2O
Source tissue: blood (delta-ALA-D activity in patients with chronic renal failure with hemodialysis treatment and in patients not undergoing hemodialysis is lower when compared to the control group. delta-ALA-D activity correlates positively with hemoglobin content)
Names used: delta-ALA-D

Peixoto, N.C.; Kratz, C.P.; Roza, T.; Morsch, V.M.; Pereira, M.E. Effects of HgCl2 on porphobilinogen-synthase (E.C. 4.2.1.24) activity and on mercury levels in rats exposed during different precocious periods of postnatal life (2007), Cell Biol. Int., 31, 1057-1062.
Organisms: Rattus norvegicus
Source tissue: brain (mercury decreases porphobilinogen-synthase activity); kidney (mercury decreases porphobilinogen-synthase activity); liver (mercury decreases porphobilinogen-synthase activity)

Gacond, S.; Frere, F.; Nentwich, M.; Faurite, J.P.; Frankenberg-Dinkel, N.; Neier, R. Synthesis of bisubstrate inhibitors of porphobilinogen synthase from Pseudomonas aeruginosa (2007), Chem. Biodivers., 4, 189-202.
Organisms: Pseudomonas aeruginosa
Inhibitors (-): 5,5'-iminobis(4-oxopentanoic acid); 5,5'-oxybis(4-oxopentanoic acid); 5,5'-sulfinylbis(4-oxopentanoic acid); 5,5'-sulfonylbis(4-oxopentanoic acid); 5,5'-thiobis(4-oxopentanoic acid)
Ki: 0.06 mM for 5,5'-thiobis(4-oxopentanoic acid); 0.098 mM for 5,5'-oxybis(4-oxopentanoic acid); 0.2 mM for 5,5'-iminobis(4-oxopentanoic acid); 10.8 mM for 5,5'-sulfinylbis(4-oxopentanoic acid); 11 mM for 5,5'-sulfonylbis(4-oxopentanoic acid)
IC50: 0.31 mM for 5,5'-iminobis(4-oxopentanoic acid); 0.34 mM for 5,5'-thiobis(4-oxopentanoic acid); 0.96 mM for 5,5'-oxybis(4-oxopentanoic acid); 9.9 mM for 5,5'-sulfonylbis(4-oxopentanoic acid); 38 mM for 5,5'-sulfinylbis(4-oxopentanoic acid)

Luchese, C.; Zeni, G.; Rocha, J.B.; Nogueira, C.W.; Santos, F.W. Cadmium inhibits delta-aminolevulinate dehydratase from rat lung in vitro: interaction with chelating and antioxidant agents (2007), Chem. Biol. Interact., 165, 127-137.
Organisms: Rattus norvegicus
Substrates and products: 5-aminolevulinate + 5-aminolevulinate -> porphobilinogen + 2 H2O
Inhibitors (-): 2,3-dimercaptopropane-1-sulfonic acid (0.1 mM, 20% inhibition, more pronounced inhibition in combination with Cd2+); ascorbic acid (0.4 mM, 23% inhibition); Cd2+ (inhibits delta-ALA-D activity. Chelating and antioxidant agents potentiated the inhibition); diphenyl diselenide (0.0005 mM, 17% inhibition); meso-2,3-dimercaptosuccinic acid (0.1 mM, 18% inhibition)
IC50: 0.0345 mM for Cd2+ (pH 6.8, 37°C)
Source tissue: lung
Names used: delta-ALA-D

Souza, J.B.; Rocha, J.B.; Nogueira, C.W.; Borges, V.C.; Kaizer, R.R.; Morsch, V.M.; Dressler, V.L.; Martins, A.F.; Flores, E.M.; Schetinger, M.R. delta-Aminolevulinate dehydratase (delta-ALA-D) activity in diabetes and hypothyroidism (2007), Clin. Biochem., 40, 321-325.
Organisms: Homo sapiens
Source tissue: blood (delta-ALA-D activity is decreased in situations associated to hyperglycemia maintained for long periods. Hypofunction of the thyroid gland, when non-compensated, increase the activity of delta-ALA-D)
Names used: delta-ALA-D

Valentini, J.; Schmitt, G.C.; Grotto, D.; Santa Maria, L.D.; Boeira, S.P.; Piva, S.J.; Brucker, N.; Bohrer, D.; Pomblum, V.J.; Emanuelli, T.; Garcia, S.C. Human erythrocyte delta-aminolevulinate dehydratase activity and oxidative stress in hemodialysis patients (2007), Clin. Biochem., 40, 591-594.
Organisms: Homo sapiens
Source tissue: erythrocyte (delta-aminolevulinate dehydratase activity is lower in hemodialysis patients compared to control)
Names used: ALA-D

Golombieski, R.M.; Graichen, D.A.; Pivetta, L.A.; Nogueira, C.W.; Loreto, E.L.; Rocha, J.B. Diphenyl diselenide [(PhSe)(2)] inhibits Drosophila melanogaster delta-aminolevulinate dehydratase (delta-ALA-D) gene transcription and enzyme activity (2008), Comp. Biochem. Physiol. C Toxicol. Pharmacol., 147, 198-204.
Organisms: Mus musculus
Protein: swiss mice
Substrates and products: 5-aminolevulinate + 5-aminolevulinate -> porphobilinogen + 2 H2O
Inhibitors (-): diphenyl diselenide; Pb2+
IC50: 0.00195 mM for diphenyl diselenide (37°C, pH 6.5); 0.0056 mM for Pb2+ (37°C, pH 8.5); 0.0062 mM for Pb2+ (37°C, pH 6.5)
pH optimum: 6.5

Pereira, L.B.; Tabaldi, L.A.; Goncalves, J.F.; Jucoski, G.O.; Pauletto, M.M.; Weis, S.N.; Nicoloso, F.T.; Borher, D.; Rocha, J.B.; Schetinger, M.R. Effect of aluminum on delta -aminolevulinic acid dehydratase (ALA-D) and the development of cucumber (Cucumis sativus) (2006), Environ. Exp. Bot., 57, 106-115.
Organisms: Cucumis sativus
Substrates and products: 5-aminolevulinate + 5-aminolevulinate -> porphobilinogen + 2 H2O
Metals and ions: Mg2+ (activates)
Inhibitors (-): Al2(SO4)3 (ALA-D inhibition may be due to the fact that aluminum present in the growth medium can compete with Mg2+ or reduce the expression of ALA-D)
Source tissue: root

Kutlu, M.; Suemer, S. Some biochemical properties of delta-aminolevulinic acid dehydratase in Gammarus pulex (2008), Food Chem. Toxicol., 46, 115-118.
Organisms: Gammarus pulex
Metals and ions: Mg2+ (activates); Mn2+ (activates)
Inhibitors (-): EDTA (0.3 mM, 51% inhibition)
Localisation: cytosol
pH optimum: 8
pH range: 6-9 (pH 6.0: about 70% of maximal activity, pH 9.0: about 55% of maximal activity)
Temperature optimum: 37 °C
Names used: ALAD

Tang, L.; Breinig, S.; Stith, L.; Mischel, A.; Tannir, J.; Kokona, B.; Fairman, R.; Jaffe, E.K. Single amino acid mutations alter the distribution of human porphobilinogen synthase quaternary structure isoforms (morpheeins) (2006), J. Biol. Chem., 281, 6682-6690.
Organisms: Homo sapiens
Protein: ALAD (P13716)
Variants: R240A (mutant enzyme assembles into a metastable hexamer, which can undergo a reversible conversion to the octamer in the presence of substrate); R240AS (metastable nature of the R240A hexamer); W19A (assembles into a mixture of stable dimers)
Subunits: octamer (the enzyme is an obligate oligomer that can exist in functionally distinct quaternary states of different stoichiometries, which are called morpheeins, human PBGS assembles into long-lived morpheeins and is capable of forming either a high activity octamer or a low activity hexamer)
Molecular weight: 69600 Da (mutant enzyme W19A, pH 7, analytical ultracentrifugation); 78600 Da (mutant enzyme W19A, pH 7, dynamic light scattering); 183500 Da (mutant enzyme R240A, pH 9, analytical ultracentrifugation); 188500 Da (mutant enzyme R240A, pH 7, analytical ultracentrifugation); 197900 Da (mutant enzyme F12L, pH 7, analytical ultracentrifugation); 212400 Da (mutant enzyme R240A, pH 7, dynamic light scattering); 214400 Da (mutant enzyme F12L, pH 7, dynamic light scattering); 244000 Da (wild-type enzyme, pH 7, analytical ultracentrifugation); 317600 Da (wild-type enzyme, pH 7, dynamic light scattering)
Names used: PBGS

Kumar, P.; Bhatt, K.; Pant, S.C.; Satish, H.T.; Flora, S.J. Effect of antioxidants on essential trace metals, glutathione, and delta-aminolevulinic acid dehydratase levels in rats (2007), J. Cell Tissue Res., 7, 1101-1105.
Organisms: Rattus norvegicus
Inhibitors (-): alpha-lipoic acid (significant inhibition)
Source tissue: blood
Names used: ALAD

Kade, I.J.; Paixao, M.W.; Rodrigues, O.E.; Barbosa, N.B.; Braga, A.L.; Avila, D.S.; Nogueira, C.W.; Rocha, J.B. Comparative studies on dicholesteroyl diselenide and diphenyl diselenide as antioxidant agents and their effect on the activities of Na(+)/K (+) ATPase and delta-aminolevulinic acid dehydratase in the rat brain (2008), Neurochem. Res., 33, 167-178.
Organisms: Rattus norvegicus
Protein: male adult Wistar
Substrates and products: 5-aminolevulinate + 5-aminolevulinate -> porphobilinogen + 2 H2O
Inhibitors (-): diphenyl diselenide (significantl inhibition); no inhibition by dicholesteroyl diselenide
Source tissue: brain
Names used: delta-ALA-D

Borges, V.C.; Dadalt, G.; Savegnago, L.; Moro, A.V.; Rocha, J.B.; Nogueira, C.W. 1,1,2-Tris-organoselenide alkene derivatives, but not 1,2-bis-organoselenide alkene derivatives, inhibited delta-aminolevulinate dehydratase activity from human erythrocytic cells in vitro (2007), Toxicol. In Vitro, 21, 387-391.
Organisms: Homo sapiens
Inhibitors (-): 1,1',1''-[(3-ethoxyprop-1-ene-1,1,2-triyl)triselanyl]tribenzene ethyl 2,3,3-tris(phenylselanyl)prop-2-en-1-yl ether (0.6 mM, 65% inhibition); 1,1',1''-[(3-ethoxyprop-1-ene-1,1,2-triyl)triselanyl]tris(2,4,6-trimethylbenzene) ethyl 2,3,3-tris[(2,4,6-trimethylphenyl)selanyl]prop-2-en-1-yl ether (0.6 mM, 44% inhibition); 1,1',1''-[(3-ethoxyprop-1-ene-1,1,2-triyl)triselanyl]tris(4-chlorobenzene) ethyl 2,3,3-tris[(4-chlorophenyl)selanyl]prop-2-en-1-yl ether (modest inhibition)
Source tissue: erythrocyte
Names used: delta-ALA-D

Kokona, B.; Rigotti, D.J.; Wasson, A.S.; Lawrence, S.H.; Jaffe, E.K.; Fairman, R. Probing the oligomeric assemblies of pea porphobilinogen synthase by analytical ultracentrifugation (2008), Biochemistry, 47, 10649-10656.
Organisms: Pisum sativum
Metals and ions: Mg2+ (implicated in quarternary structure)
Variants: C326A (no effect on enzymatic activity)
Subunits: hexamer or octamer (by analytical ultracentrifugation)
Molecular weight: 36690 Da (theoretical monomer molecular mass)
Names used: Porphobilinogen synthase

Selwood, T.; Tang, L.; Lawrence, S.H.; Anokhina, Y.; Jaffe, E.K. Kinetics and thermodynamics of the interchange of the morpheein forms of human porphobilinogen synthase (2008), Biochemistry, 47, 3245-3257.
Organisms: Homo sapiens
Protein: ALAD (P13716)
Substrates and products: 5-aminolevulinic acid + 5-aminolevulinic acid -> porphobilinogen + 2 H2O
KM: 0.02 mM for 5-aminolevulinic acid (wild type, pH 9, octamer); 0.2 mM for 5-aminolevulinic acid (wild type, pH 7, almost octamer); 4.5 mM for 5-aminolevulinic acid (wild type, pH 9, predominantly hexamer and/or dimer); 4.6 mM for 5-aminolevulinic acid (F12L, pH 9); 18 mM for 5-aminolevulinic acid (F12L, pH 7)
Specific activity: 0.67 µmol/min/mg (wild-type octamer)
Variants: F12L (naturally occurring variant)
Subunits: dimer (pro-hexamer dimer and pro-octamer dimer, analyzed by gel filtration); hexamer (wild type, pH 8.8, catalytic turnover favors octamer, analyzed by gel filtration and anion exchange chromatography); octamer (wild type, pH 6.9 and pH 8.8, analyzed by gel filtration and anion exchange chromatography)
Names used: Porphobilinogen synthase

Barbosa, N.B.; Oliveira, C.; Araldi, D.; Folmer, V.; Rocha, J.B.; Nogueira, C.W. Acute diphenyl diselenide treatment reduces hyperglycemia but does not change delta-aminolevulinate dehydratase activity in alloxan-induced diabetes in rats (2008), Biol. Pharm. Bull., 31, 2200-2204.
Organisms: Rattus norvegicus
Protein: Wistar (male)
Source tissue: blood plasma; brain; kidney; liver; spleen
Names used: delta-aminolevulinate dehydratase

Li, N.; Chu, X.; Liu, X.; Li, D. Probing the active site of rat porphobilinogen synthase using newly developed inhibitors (2009), Bioorg. Chem., 37, 33-40.
Organisms: Rattus sp.
Substrates and products: 5-aminolevulinic acid + 5-aminolevulinic acid -> porphobilinogen + 2 H2O
Metals and ions: Zn2+
Inhibitors (-): (4E)-6-oxodec-4-enedioic acid; 1-amino-4-hydroxy-2-butanone; 1-amino-4-methoxy-2-butanone; 1-amino-5-hydroxy-2-pentanone; 4-oxo-pentanenitrile; 4-oxo-sebacic acid; 5-amino-4-oxopentanenitrile; 5-bromo-levulinic acid; 5-oxo-hexanoic acid; 6-amino-5-oxohexanoic acid; EDTA; levulinic acid
Ki: 0.96 mM for levulinic acid; 1.07 mM for 6-amino-5-oxohexanoic acid; 2.93 mM for 4-oxo-sebacic acid; 3.05 mM for 5-oxo-hexanoic acid; 18.48 mM for 5-amino-4-oxopentanenitrile; 26.52 mM for 1-amino-4-hydroxy-2-butanone; 73.04 mM for 4-oxo-pentanenitrile
IC50: 30 mM for 1-amino-4-methoxy-2-butanone; 32.5 mM for 1-amino-5-hydroxy-2-pentanone
KM: 0.65 mM for 5-aminolevulinic acid (expressed from expression vector pET28a+); 2.1 mM for 5-aminolevulinic acid (expressed from expression vector pET28a+, His-tag removed); 3.22 mM for 5-aminolevulinic acid (expressed from expression vector pLM1)
Specific activity: 0.09 µmol/min/mg (expressed from expression vector pLM1); 0.28 µmol/min/mg (expressed from expression vector pET28a+); 0.29 µmol/min/mg (expressed from expression vector pET28a+, His-tag removed)
Source tissue: liver
pH optimum: 8.5
Storage: -80øC, one year; 4øC, one week, without significant change of activity
Cloning: hexa-His-tag, removed by cleavage with thrombin
Purification: apparent homogeneity (analyzed by SDS-PAGE)
Names used: 5-aminolaevulinic acid dehydratase; Porphobilinogen synthase

Lin, J.; Fu, W.; Cen, P. Characterization of 5-aminolevulinate synthase from Agrobacterium radiobacter, screening new inhibitors for 5-aminolevulinate dehydratase from Escherichia coli and their potential use for high 5-aminolevulinate production (2009), Biores. Technol., 100, 2293-2297.
Organisms: Escherichia coli, Escherichia coli Rosetta(DE3)
Protein: Rosetta(DE3) [Escherichia coli, Escherichia coli Rosetta(DE3)]
Inhibitors (-): D-glucose [Escherichia coli]; D-xylose [Escherichia coli]
Cloning: His-tagged [Escherichia coli]
Names used: 5-aminolevulinate dehydratase [Escherichia coli]

Kade, I.J.; Borges, V.C.; Savegnago, L.; Ibukun, E.O.; Zeni, G.; Nogueira, C.W.; Rocha, J.B. Effect of oral administration of diphenyl diselenide on antioxidant status, and activity of delta aminolevulinic acid dehydratase and isoforms of lactate dehydrogenase, in streptozotocin-induced diabetic rats (2008), Cell Biol. Toxicol., 25, 415-424.
Organisms: Rattus norvegicus
Protein: Wistar, male
Substrates and products: 5-aminolevulinic acid + 5-aminolevulinic acid -> porphobilinogen + 2 H2O
Source tissue: kidney; liver; spleen
Names used: delta-aminolevulinic acid dehydratase

Inoue, R.; Akagi, R. Co-synthesis of human delta-aminolevulinate dehydratase (ALAD) mutants with the wild-type enzyme in cell-free system-critical importance of conformation on enzyme activity- (2008), J. Clin. Biochem. Nutr., 43, 143-153.
Organisms: Homo sapiens
Variants: C132R (enzyme activity undetectable); E89K (75% of wild-type activity); F12L (enzyme activity undetectable); G133R (11% of wild-type activity); K59N (112% of wild-type activity); K59N/G133R (22% of wild-type activity); L273R (enzyme activity undetectable); V153M (about 67% of wild-type activity)
Molecular weight: 32000 Da (subunit of L273R, analyzed by SDS-PAGE); 36000 Da (subunit, analyzed by SDS-PAGE)
Names used: delta-aminolevulinate dehydratase

Kalman, J.; Riba, I.; Blasco, J.; DelValls, T.A. Is delta-aminolevulinic acid dehydratase activity in bivalves from south-west Iberian Peninsula a good biomarker of lead exposure? (2008), Mar. Environ. Res., 66, 38-40.
Organisms: Chamelea gallina
Names used: delta-aminolevulinic acid dehydratase

Goncalves, T.L.; Benvegnu, D.M.; Bonfanti, G.; Frediani, A.V.; Rocha, J.B. delta-Aminolevulinate dehydratase activity and oxidative stress during melphalan and cyclophosphamide-BCNU-etoposide (CBV) conditioning regimens in autologous bone marrow transplantation patients (2008), Pharmacol. Res., 59, 279-284.
Organisms: Homo sapiens
Substrates and products: 5-aminolevulinic acid + 5-aminolevulinic acid -> porphobilinogen + 2 H2O
Source tissue: blood
Names used: delta-aminolevulinate dehydratase

Konuk, M.; Cigerci, I.H.; Aksan, S.; Korcan, S.E. Isolation and biochemical characterization of delta-aminolevulinic acid dehydratase from Streptomyces yokosukanensis ATCC 25520 (2008), Prikl. Biokhim. Mikrobiol., 44, 394-398.
Organisms: Streptomyces yokosukanensis
Protein: ATCC 25520
Metals and ions: Ni2+
Inhibitors (-): Co2+; Fe3+; Mg2+; Mn2+; Pb2+; Zn2+
Molecular weight: 34800 Da (analyzed by SDS-PAGE)
pH optimum: 8
Temperature optimum: 45 °C
Names used: delta-aminolevulinic acid dehydratase

Vanparys, C.; Dauwe, T.; Van Campenhout, K.; Bervoets, L.; De Coen, W.; Blust, R.; Eens, M. Metallothioneins (MTs) and delta-aminolevulinic acid dehydratase (ALAd) as biomarkers of metal pollution in great tits (Parus major) along a pollution gradient (2008), Sci. Total Environ., 401, 184-193.
Organisms: Parus major
Substrates and products: 5-aminolevulinic acid + 5-aminolevulinic acid -> porphobilinogen + 2 H2O
Source tissue: blood; liver
Names used: delta-aminolevulinic acid dehydratase

Kade, I.J.; Paixao, M.W.; Rodrigues, O.E.; Ibukun, E.O.; Braga, A.L.; Zeni, G.; Nogueira, C.W.; Rocha, J.B. Studies on the antioxidant effect and interaction of diphenyl diselenide and dicholesteroyl diselenide with hepatic delta-aminolevulinic acid dehydratase and isoforms of lactate dehydrogenase (2009), Toxicol. In Vitro, 23, 14-20.
Organisms: Rattus norvegicus
Protein: Wistar, male
Inhibitors (-): dicholesteroyl diselenide (significant at 0.1 mM); diphenyl diselenide (significant at 0.001 mM)
Source tissue: liver
Names used: delta-aminolevulinic acid dehydratase

Lobo, S.A.; Brindley, A.; Warren, M.J.; Saraiva, L.M. Functional characterization of the early steps of tetrapyrrole biosynthesis and modification in Desulfovibrio vulgaris Hildenborough (2009), Biochem. J., 420, 317-325.
Organisms: Desulfovibrio vulgaris
Protein: hemB (Q72DS3)
Names used: PBG synthase; Porphobilinogen synthase

Heinemann, I.U.; Schulz, C.; Schubert, W.D.; Heinz, D.W.; Wang, Y.G.; Kobayashi, Y.; Awa, Y.; Wachi, M.; Jahn, D.; Jahn, M. Structure of the heme biosynthetic Pseudomonas aeruginosa porphobilinogen synthase in complex with the antibiotic alaremycin (2010), Antimicrob. Agents Chemother., 54, 267-272.
Organisms: Pseudomonas aeruginosa
Protein: hemB (Q59643)
Substrates and products: 5-aminolevulinic acid + 5-aminolevulinic acid -> porphobilinogen + 2 H2O
Inhibitors (-): alaremycin (porphobilinogen synthase is cocrystallized with the alaremycin. At 1.75 A resolution, the crystal structure reveals that the antibiotic efficiently blocks the active site of porphobilinogen synthase. The antibiotic binds as a reduced derivative of 5-acetamido-4-oxo-5-hexenoic acid. The corresponding methyl group is not coordinated by any amino acid residues of the active site, excluding its functional relevance for alaremycin inhibition. Alaremycin is covalently bound by the catalytically important active-site lysine residue 260 and is tightly coordinated by several active-site amino acids)
Ki: 1.33 mM for alaremycin
IC50: 1.33 mM for alaremycin
KM: 0.00032 mM for 5-aminolevulinic acid
kcat: 16.1 s-1 for 5-aminolevulinic acid
kcat/KM: 50300 mM-1 s-1 for 5-aminolevulinic acid
Crystal structure: porphobilinogen synthase is cocrystallized with the alaremycin
Cloning: expressed in Escherichia coli as a His-tagged fusion protein
Purification: using affinity chromatography and anion-exchange chromatography
Names used: Porphobilinogen synthase

Fu, W.; Lin, J.; Cen, P. Expression of a hemA gene from Agrobacterium radiobacter in a rare codon optimizing Escherichia coli for improving 5-aminolevulinate production (2010), Appl. Biochem. Biotechnol., 160, 456-466.
Organisms: Agrobacterium tumefaciens
Inhibitors (-): D-glucose (competitive inhibitor for ALA dehydratase)
Names used: 5-aminolevulinate dehydratase; ALA dehydratase

Goncalves, T.L.; Benvegnu, D.M.; Bonfanti, G.; Frediani, A.V.; Rocha, J.B. Delta-ALA-D activity is a reliable marker for oxidative stress in bone marrow transplant patients (2009), BMC Cancer, 9, 138.
Organisms: Homo sapiens
Function: physiological function (it is shown that autologous and allogeneic bone marrow transplantation are associated with oxidative stress and that delta-ALA-D activity is a reliable marker for oxidative stress in bone marrow transplantation patients)
Source tissue: blood
Application: medicine (delta-ALA-D activity is a reliable marker for oxidative stress in bone marrow transplantation patients)
Names used: delta-ALA-D

Jia, H.; Ren, H.; Endo, H.; Hayashi, T. Effect of cadmium binding form on rabbit aminolevulinate dehydratase in high molecular weight fraction of rainbow trout liver (2010), Fish. Sci., 76, 495-501.
Organisms: Oncorhynchus mykiss
Substrates and products: 5-aminolevulinate + 5-aminolevulinate -> porphobilinogen + 2 H2O
Metals and ions: Cd2+ (inhibits enzymatic activity. High molecular weight fraction as well as metallothionein are involved in the detoxification of harmful heavy metals); Cu2+ (inhibits enzymatic activity. High molecular weight fraction as well as metallothionein are involved in the detoxification of harmful heavy metals); Zn2+ (inhibits enzymatic activity)
Source tissue: liver
pH range: 7.6-8 (enzyme activity is not inhibited when the pH is between 7.6 and 8.0, and enzyme activity is only inhibited by 1.3% at pH 8.2); 7.8-8 (assay at)
Temperature optimum: 37 °C (assay at)
Names used: ALAD

Lawrence, S.H.; Ramirez, U.D.; Selwood, T.; Stith, L.; Jaffe, E.K. Allosteric inhibition of human porphobilinogen synthase (2009), J. Biol. Chem., 284, 35807-35817.
Organisms: Homo sapiens
Protein: ALAD (P13716)
Inhibitors (-): 7-(3-aminopentan-3-yl)-5-chloroquinolin-8-ol (using in silico screening two hexamer-stabilizing inhibitors of PBGS are identified: N-(3-methoxyphenyl)-1-methyl-6-oxo-2-[(pyridin-2-ylmethyl)sulfanyl]-1,6-dihydropyrimidine-5-carboxamide and 7-(3-aminopentan-3-yl)-5-chloroquinolin-8-ol); N-(3-methoxyphenyl)-1-methyl-6-oxo-2-[(pyridin-2-ylmethyl)sulfanyl]-1,6-dihydropyrimidine-5-carboxamide (using in silico screening two hexamer-stabilizing inhibitors of PBGS are identified: N-(3-methoxyphenyl)-1-methyl-6-oxo-2-[(pyridin-2-ylmethyl)sulfanyl]-1,6-dihydropyrimidine-5-carboxamide and 7-(3-aminopentan-3-yl)-5-chloroquinolin-8-ol)
IC50: 0.01 mM for 7-(3-aminopentan-3-yl)-5-chloroquinolin-8-ol; 0.058 mM for N-(3-methoxyphenyl)-1-methyl-6-oxo-2-[(pyridin-2-ylmethyl)sulfanyl]-1,6-dihydropyrimidine-5-carboxamide
Variants: A274K (naturally occurring ALAD porphyria-associated human PBGS mutants are shown to have an increased susceptibility to inhibition by both N-(3-methoxyphenyl)-1-methyl-6-oxo-2-[(pyridin-2-ylmethyl)sulfanyl]-1,6-dihydropyrimidine-5-carboxamide and 7-(3-aminopentan-3-yl)-5-chloroquinolin-8-ol); E89K (naturally occurring ALAD porphyria-associated human PBGS mutants are shown to have an increased susceptibility to inhibition by both N-(3-methoxyphenyl)-1-methyl-6-oxo-2-[(pyridin-2-ylmethyl)sulfanyl]-1,6-dihydropyrimidine-5-carboxamide and 7-(3-aminopentan-3-yl)-5-chloroquinolin-8-ol); F12L (low activity mutant F12L shows a hexameric structure, mutant F12L is used for in silico screening of 111000 structures for hexamer-stabilizing inhibitors)
Subunits: dimer; hexamer (hexameric structure of the enzyme only shows low activity. Using in silico screening two hexamer-stabilizing inhibitors of PBGS are identified: N-(3-methoxyphenyl)-1-methyl-6-oxo-2-[(pyridin-2-ylmethyl)sulfanyl]-1,6-dihydropyrimidine-5-carboxamide and 7-(3-aminopentan-3-yl)-5-chloroquinolin-8-ol); octamer (high activity octamer is the dominant assembly)
pH optimum: 8 (assay at)
Temperature optimum: 37 °C (assay at)
Names used: PBGS; Porphobilinogen synthase

Shanmugam, D.; Wu, B.; Ramirez, U.; Jaffe, E.K.; Roos, D.S. Plastid associated porphobilinogen synthase from toxoplasma gondii: kinetic and structural properties validate therapeutic potential (2010), J. Biol. Chem., 285, 22122-22131.
Organisms: Toxoplasma gondii
Substrates and products: 5-aminolevulinic acid + 5-aminolevulinic acid -> porphobilinogen + 2 H2O
Metals and ions: Mg2+ (enzyme responds to Mg2+ but not to Zn2+, enzyme shows two Mg2+ affinities)
Inhibitors (-): succinylacetone
IC50: 0.001 mM for succinylacetone
KM: 0.15 mM for 5-aminolevulinic acid
Specific activity: 0.4 µmol/min/mg
Localisation: apicoplast
Variants: DELTA646-658 (a mutant enzyme lacking the C-terminal 13 amino acids distinguishing parasite PBGS from plant and animal enzymes is purified as a dimer, suggesting that the C-terminus is required for octamer stabilisation)
Subunits: dimer (recombinant TgPBGS also shows low levels of dimers, 2 * 40000 Da, SDS-PAGE); octamer (recombinant TgPBGS is purified as a stable octamer, 8 * 40000 Da, SDS-PAGE)
Molecular weight: 40000 Da (recombinant TgPBGS also shows low levels of dimers, 2 * 40000 Da, SDS-PAGE); 40000 Da (recombinant TgPBGS is purified as a stable octamer, 8 * 40000 Da, SDS-PAGE); 320000 Da (gel filtration, recombinant TgPBGS is purified as a stable octamer)
pH range: 7-8.5
Temperature optimum: 37 °C (assay at)
Cloning: recombinant TgPBGS is expressed in Escherichia coli as a His-tagged fusion protein
Purification: using Ni-NTA chromatography
Names used: Porphobilinogen synthase; TgPBGS

Choiniere, J.R.; Scott, C.R.; Gelb, M.H.; Turecek, F. Direct assay of delta-aminolevulinic acid dehydratase in heme biosynthesis for the detection of porphyrias by tandem mass spectrometry (2010), Anal. Chem., 82, 6730-6736.
Organisms: Homo sapiens
Natural substrates and products: 2 5-aminolevulinate -> porphobilinogen + 2 H2O
Substrates and products: direct assay method development with incubation of erythrocyte lysate with the natural substrate, 5-aminolevulinate, followed by quantitative in situ conversion of porphobilinogen to its butyramide and mass spectrometric determination, overview. Using a carbonate buffer rather than phosphate causes nearly a 90% drop in activity and addition of zinc results in a further decrease by up to 35%
Metals and ions: Zn2+ (required cofactor)
Inhibitors (-): Carbonate (using a carbonate buffer rather than phosphate causes nearly a 90% drop in activity in the developed assay method); Zn2+ (exocenous addition of zinc results in a decrease by up to 35% in enzyme activity)
KM: 0.333 mM for 5-aminolevulinate (pH 6.8, 37°C)
Function: malfunction (delta-aminolevulinic acid dehydratase-deficient porphyria is a rare enzymatic deficiency of the heme biosynthetic pathway); metabolism (delta-aminolevulinic acid dehydratase is involved in the heme biosynthetic pathway)
Localisation: cytosol
Source tissue: erythrocyte
pH optimum: 6.8 (assay at)
Temperature optimum: 37 °C (assay at)
Application: diagnostics (the enzyme activity is a diagnostic marker for the clinical diagnosis of delta-aminolevulinic acid dehydratase-deficient porphyria, a rare enzymatic deficiency of the heme biosynthetic pathway)
Names used: ALAD; delta-aminolevulinic acid dehydratase

Bonfanti, G.; Ceolin, R.B.; Valcorte, T.; De Bona, K.S.; de Lucca, L.; Goncalves, T.L.; Moretto, M.B. delta-Aminolevulinate dehydratase activity in type 2 diabetic patients and its association with lipid profile and oxidative stress (2011), Clin. Biochem., 44, 1105-1109.
Organisms: Homo sapiens
Function: malfunction (delta-ALA-D activity is inhibited in diabetes mellitus, which can result in aminolevulinic acid accumulation that, under physiological relevant conditions, can have pro-oxidant effects. delta-ALA-D activity shows to be correlated with lipid profile indicating that disturbances in lipoproteins metabolism may affect the enzymatic activity)
Source tissue: blood
Temperature optimum: 37 °C (assay at)
Names used: delta-ALA-D; delta-aminolevulinate dehydratase

Bardag-Gorce, F.; French, S.W. delta-Aminolevulinic dehydratase is a proteasome interacting protein (2011), Exp. Mol. Pathol., 91, 485-489.
Organisms: Rattus norvegicus
Natural substrates and products: 2 5-aminolevulinate -> porphobilinogen + 2 H2O
Function: physiological function (delta-aminolevulinate dehydratase is a cytosolic sulfhydryl-containing enzyme that catalyzes the condensation of two molecules of aminolevulinic acid in order to form porphobilinogen, which is the precursor of heme, cytochromes and cobalamines. ALAD plays a role in proteasome S26 activity, which it increases by 75%, overview. The 26S proteasome, a protein complex formed by 32 subunits, performs multiple important proteolytic activities in the cell interacting with the ubiquitination system)
Localisation: cytosol
Source tissue: liver
Subunits: octamer
Molecular weight: 280000 Da
Purification: native enzyme by ammonium sulfate fractionation, anion exchange chromatography, and gel filtration
Names used: ALAD; delta-aminolevulinic dehydratase

Erdtman, E.; Bushnell, E.A.; Gauld, J.W.; Eriksson, L.A. Computational insights into the mechanism of porphobilinogen synthase (2010), J. Phys. Chem. B, 114, 16860-16870.
Organisms: Saccharomyces cerevisiae
Reaction and mechanism: 2 5-aminolevulinate = porphobilinogen + 2 H2O (reaction mechanism involving asymmetric addition and cyclization of two 5-aminolevulinate molecules, modeling, detailed overview. The active site consists of several invariant residues, including two lysyl residues Lys210 and Lys263 that bind the two substrate moieties as Schiff bases, active site structure and substrate binding, overview. The intersubstrate C-N bond is formed first have a rate-limiting barrier that is lower than those in which the intersubstrate C-C bond is formed first)
Natural substrates and products: 2 5-aminolevulinate -> porphobilinogen + 2 H2O
Metals and ions: Zn2+ (required for catalysis, bound at the active site)
Function: metabolism (PBGS is a key enzyme in heme biosynthesis); physiological function (PBGS is a key enzyme in heme biosynthesis that catalyzes the formation of porphobilinogen from two 5-aminolevulinic acid molecules via formation of intersubstrate C-N and C-C bonds)
Names used: PBGS

Franca, R.T.; DA Silva, A.S.; Wolkmer, P.; Oliveira, V.A.; Pereira, M.E.; Leal, M.L.; Silva, C.B.; Nunes, M.A.; Dressler, V.L.; Mazzanti, C.M.; Monteiro, S.G.; Lopes, S.T. delta-Aminolevulinate dehydratase activity in red blood cells of rats infected with Trypanosoma evansi (2011), Parasitology, 138, 1272-1277.
Organisms: Rattus norvegicus, Rattus norvegicus Wistar
Protein: animals infected with Trypanosoma evansi [Rattus norvegicus, Rattus norvegicus Wistar]
Natural substrates and products: 2 5-aminolevulinate -> porphobilinogen + 2 H2O [Rattus norvegicus, Rattus norvegicus Wistar]
Metals and ions: Zn2+ (delta-ALA-D is a metalloenzyme requiring zinc for activation) [Rattus norvegicus]
Inhibitors (-): in vivo iron reduction in rat blood has a negative correlation with the activity of delta-ALA-D, overview [Rattus norvegicus]
Function: physiological function (infection with Trypanosoma evansi is associated with haematocrit, serum levels of iron and zinc and lipid peroxidation. Increased activity of delta-ALA-D in blood occurs in response to the anaemia in remission as heme synthesis is enhanced, iron reduction has a negative correlation with the activity of delta-ALA-D) [Rattus norvegicus]
Localisation: cytosol [Rattus norvegicus]
Source tissue: erythrocyte [Rattus norvegicus]
pH optimum: 6.8 (assay at) [Rattus norvegicus]
Temperature optimum: 39 °C (assay at) [Rattus norvegicus]
Names used: delta-ALA-D [Rattus norvegicus]; delta-aminolevulinate dehydratase [Rattus norvegicus]; PBG-synthase [Rattus norvegicus]